# coiled-coil domain-containing protein 28B
KEGG ortholog K28689
Symbol: CCDC28B

Genes in model organisms:
* Homo sapiens (human): CCDC28B
